SP7 (Sp7 transcription factor)
Homo sapiens, CollecTRI2

Regulator class: DNA-binding transcription factor
Content: signed links from curated resources and from text mining of abstracts (ExTRI2); counts in brackets are statements of an increase or a decrease

Activated targets (47):
- IBSP (integrin binding sialoprotein): ExTRI2, GEREDB (5 up, 2 down); PMID 17206379, 20682789, 20947160, 28777372, 23042641, 24115157, 25122769, 34861472 and 5 more
- DSPP (dentin sialophosphoprotein): ExTRI2, NTNU Curated (7 up, 0 down); PMID 23430263, 37790473, 19783797, 28883412
- UCMA (upper zone of growth plate and cartilage matrix associated): ExTRI2 (4 up, 0 down); PMID 25865393, 30791984
- IFITM5 (interferon induced transmembrane protein 5): ExTRI2, SIGNOR (4 up, 0 down); PMID 23530031
- CEBPA (CCAAT enhancer binding protein alpha): ExTRI2; PMID 27752121
- COL1A1 (collagen type I alpha 1 chain): ExTRI2, HTRI, GOA, GEREDB, NTNU Curated (12 up, 3 down); PMID 19429913, 16041384, 24404380, 23159876, 28777372, 25122769, 35328592, 22396760 and 4 more
- ITGB3 (integrin subunit beta 3): ExTRI2; PMID 30022046
- BGLAP (bone gamma-carboxyglutamate protein): ExTRI2, SIGNOR, GEREDB, NTNU Curated (31 up, 4 down); PMID 11792318, 18703512, 17206379, 22110141, 18932205, 21820092, 29741283, 24753031 and 22 more
- ALPP (alkaline phosphatase, placental): ExTRI2 (5 up, 0 down); PMID 22819334, 34861472, 23472141, 31861929, 17311298, 18471237, 26496941
- DMP1 (dentin matrix acidic phosphoprotein 1): ExTRI2 (4 up, 1 down); PMID 37790473, 23430263, 22246569, 27394426, 35309865
- CLEC2D (C-type lectin domain family 2 member D): ExTRI2, NTNU Curated (2 up, 0 down); PMID 19127542
- AXIN2 (axin 2): ExTRI2; PMID 27394426
- COL5A1 (collagen type V alpha 1 chain): ExTRI2, GEREDB (4 up, 0 down); PMID 20888414
- COL11A2 (collagen type XI alpha 2 chain): ExTRI2, TRRUST, GEREDB (3 up, 0 down); PMID 16734381
- FRZB (frizzled related protein): ExTRI2 (2 up, 0 down); PMID 35763224
- COL5A3 (collagen type V alpha 3 chain): ExTRI2, NTNU Curated (6 up, 0 down); PMID 20206127
- CXCL8 (C-X-C motif chemokine ligand 8): ExTRI2; PMID 30631043
- PECAM1 (platelet and endothelial cell adhesion molecule 1): ExTRI2; PMID 35795995
- MMP9 (matrix metallopeptidase 9): ExTRI2 (3 up, 0 down); PMID 26622767, 30631043
- DKK1 (dickkopf Wnt signaling pathway inhibitor 1): ExTRI2 (11 up, 1 down); PMID 23073571, 25678852, 22459449, 18458345, 29734465, 27918563
- FMOD (fibromodulin): ExTRI2, GEREDB (2 up, 0 down); PMID 20682789, 25122769
- SOST (sclerostin): ExTRI2, GEREDB (14 up, 1 down); PMID 20816666, 23073571, 30257098, 27154028, 23956082, 35328592, 26851122, 23472141 and 1 more
- GALNT14 (polypeptide N-acetylgalactosaminyltransferase 14): ExTRI2; PMID 29227978
- DSP (desmoplakin): ExTRI2; PMID 28883412
- PDGFRB (platelet derived growth factor receptor beta): ExTRI2; PMID 27186271
- ZBTB16 (zinc finger and BTB domain containing 16): ExTRI2 (2 up, 0 down); PMID 27335174, 35144060
- CTNNB1 (catenin beta 1): ExTRI2 (4 up, 2 down); PMID 26622767, 27394426, 18458345, 25678852, 16936073
- VEGFA (vascular endothelial growth factor A): ExTRI2, NTNU Curated (18 up, 3 down); PMID 22110141, 22750006, 23300831, 16126465, 26622767, 30631043, 26011431, 26899202
- COL1A2 (collagen type I alpha 2 chain): ExTRI2 (3 up, 0 down); PMID 25172663, 25753222
- S100A4 (S100 calcium binding protein A4): ExTRI2; PMID 30450809
- FGF3 (fibroblast growth factor 3): ExTRI2; PMID 25158187
- GATA1 (GATA binding protein 1): ExTRI2, GEREDB (2 up, 0 down); PMID 18932205
- GJA1 (gap junction protein alpha 1): ExTRI2, NTNU Curated (7 up, 0 down); PMID 23376077, 27498006, 27837015
- PTHLH (parathyroid hormone like hormone): ExTRI2; PMID 30631043
- CDH2 (cadherin 2): ExTRI2; PMID 22323481
- MMP2 (matrix metallopeptidase 2): ExTRI2; PMID 26622767
- RUNX2 (RUNX family transcription factor 2): ExTRI2, Pavlidis2021 (6 up, 2 down); PMID 24692107, 15588405, 18471237, 23472141, 22396760, 25111820, 16266799, 16466699
- FN1 (fibronectin 1): ExTRI2 (2 up, 0 down); PMID 22759963
- LEF1 (lymphoid enhancer binding factor 1): ExTRI2; PMID 28811640, 27394426
- MMP13 (matrix metallopeptidase 13): ExTRI2, NTNU Curated (12 up, 0 down); PMID 23185634, 22869368, 31646014, 3735878, 26348136, 30631043
- VDR (vitamin D receptor): ExTRI2 (6 up, 0 down); PMID 23073571, 22028889
- SPP1 (secreted phosphoprotein 1): ExTRI2, GEREDB (9 up, 0 down); PMID 16314050, 17206379, 29741283, 19124839, 17518720, 28107808, 25678852, 32364686 and 1 more
- CD34 (CD34 molecule): ExTRI2, GEREDB (2 up, 0 down); PMID 18932205
- SOX9 (SRY-box transcription factor 9): ExTRI2 (2 up, 1 down); PMID 12902164, 15588405, 18624832
- MIR98 (microRNA 98): ExTRI2; PMID 29949140
- INSR (insulin receptor): ExTRI2; PMID 32483283
- PPARG (peroxisome proliferator activated receptor gamma): ExTRI2 (2 up, 1 down); PMID 27752121, 15588405

Repressed targets (19):
- ALPL (alkaline phosphatase, biomineralization associated): ExTRI2; PMID 22396760
- BMP2 (bone morphogenetic protein 2): ExTRI2; PMID 21597270
- CCND1 (cyclin D1): ExTRI2 (1 up, 1 down); PMID 18458345, 27394426
- CDH1 (cadherin 1): ExTRI2; PMID 26622767
- CXCL12 (C-X-C motif chemokine ligand 12): ExTRI2; PMID 32470079
- DLX5 (distal-less homeobox 5): ExTRI2 (1 up, 1 down); PMID 17518720, 23472141, 28794157
- ENPP1 (ectonucleotide pyrophosphatase/phosphodiesterase 1): ExTRI2 (4 up, 1 down); PMID 30047979, 31059863
- FBN2 (fibrillin 2): ExTRI2 (0 up, 2 down); PMID 27751812
- HIF1A (hypoxia inducible factor 1 subunit alpha): ExTRI2; PMID 22750006
- HNF1A (HNF1 homeobox A): ExTRI2; PMID 25678852
- IL1A (interleukin 1 alpha): ExTRI2, CytReg, GEREDB (2 up, 5 down); PMID 18234967
- IL6 (interleukin 6): ExTRI2 (0 up, 2 down); PMID 23922826
- MIR93 (microRNA 93): NTNU Curated; PMID 22467200
- MYOD1 (myogenic differentiation 1): ExTRI2; PMID 18272339
- MYOG (myogenin): ExTRI2; PMID 18272339
- NELL1 (neural EGFL like 1): ExTRI2, NTNU Curated (0 up, 6 down); PMID 21931789
- NTF3 (neurotrophin 3): ExTRI2; PMID 34292968
- POSTN (periostin): ExTRI2 (0 up, 2 down); PMID 27751812
- SATB2 (SATB homeobox 2): ExTRI2 (6 up, 1 down); PMID 23073571, 21828043, 31908011

Targets with no sign in the literature, given a positive sign by the database's default rules (12):
- ASPN (asporin): ExTRI2; PMID 21898406
- CYCS (cytochrome c, somatic): ExTRI2; PMID 26567450
- IHH (Indian hedgehog signaling molecule): ExTRI2; PMID 35731246
- KLK8 (kallikrein related peptidase 8): ExTRI2; PMID 33841161
- LRP5 (LDL receptor related protein 5): ExTRI2; PMID 35642253
- MB (myoglobin): ExTRI2; PMID 26567450
- OGN (osteoglycin): ExTRI2; PMID 21898406
- OMD (osteomodulin): ExTRI2; PMID 21898406
- OSTN (osteocrin): ExTRI2; PMID 34725346
- SEMA3A (semaphorin 3A): ExTRI2; PMID 35931046
- SMPD3 (sphingomyelin phosphodiesterase 3): ExTRI2; PMID 27325675
- TXLNG (taxilin gamma): ExTRI2, NTNU Curated; PMID 23463631
